A KEGG ortholog group

Functional classification
- KEGG Orthology (KO) > Brite Hierarchies > Protein families: signaling and cellular processes > Cilium and associated proteins
- Cilium and associated proteins > Primary cilia and associated proteins > Other primary cilia associated proteins

Name of this ortholog: rootletin
KEGG ortholog K16469
Symbol: CROCC

Genes in model organisms
- Homo sapiens (human): CROCC
- Mus musculus (house mouse): Crocc
- Drosophila melanogaster (fruit fly): Root
- Rattus norvegicus (rat): Crocc
- Danio rerio (zebrafish): crocc2

References
- Bahe S et al. Rootletin forms centriole-associated filaments and functions in centrosome cohesion. J Cell Biol 171:27-33 (2005) doi:10.1083/jcb.200504107
- Yang J et al. Rootletin, a novel coiled-coil protein, is a structural component of the ciliary rootlet. J Cell Biol 159:431-40 (2002) doi:10.1083/jcb.200207153
